Megabirnavirus RNA-directed RNA polymerase
KEGG ortholog K26659
Symbol: RdRp

[Functional classification]
KEGG Orthology (KO) > Not Included in Pathway or Brite > Unclassified: genetic information processing > Viral proteins
